copz1 (ZFIN:ZDB-GENE-000406-6)
Organism: Danio rerio
Type: Gene Ontology causal activity model

Annotated activities:
- copz1 acts causally upstream of or within lens development in camera-type eye [mutant phenotype: PMID 15716491]